Organism: Canis lupus familiaris
EC: 2.4.1.88
Specific function: Catalyzes the formation of Forssman glycolipid via the addition of N-acetylgalactosamine (GalNAc) in alpha-1,3-linkage to GalNAcb-1,3Gala-1,4Galb-1,4GlcCer (Gb4Cer) (PubMed:8855242, PubMed:10506200). Forssman glycolipid (also called Forssman antigen; FG) probably serves for adherence of some pathogens such as E.coli uropathogenic strains (PubMed:10506200).
Domains: Glyco_transf_6 (PF03414)

Pathways
Glycosphingolipid biosynthesis - globo and isoglobo series (map00603); protein glycosylation

Associated metabolites
Forssman glycolipid

Gene Ontology
Biological process: protein glycosylation; carbohydrate metabolic process; globoside metabolic process
Cellular component: integral to membrane; Golgi membrane
Molecular function: metal ion binding; globoside alpha-N-acetylgalactosaminyltransferase activity

References
PMID 10506200, PMID 8855242

Protein: Globoside alpha-1,3-N-acetylgalactosaminyltransferase 1 (gene GBGT1, UniProt Q95158, HMDBP13557); also called Forssman glycolipid synthase